Pathway figure: Transcriptional regulation of human CYP17
Paper: Complex assembly on the human CYP17 promoter. Marion B. Sewer, et al. Mol Cell Endocrinol. ;300(1-2):109-114. PMC2754694, F1
Possible Homo sapiens genes, matched automatically to the figure's text: SIN3A, SRC, SP3

Caption: Model for transcriptional regulation of human CYP17. In response to ACTH, PKA activation stimulates multiple proteins, including SK1 (sphingosine kinase 1), DGKθ (diaclyglycerol kinase theta). It is likely that PKA modulates the activity of several other proteins in adrenocortical cells. Activated DGKθ phosphorylates diacylglycerol (DAG) to form phosphatidic acid (PA). Increased nuclear concentrations of PA facilitate dissociation of sphingosine (SPH) and corepressor proteins [Sin3A, histone deacetylase (HDAC), silencing mediator of retinoid and thyroid receptors (SMRT)]. Binding of PA to steroidogenic factor-1 (SF-1) promotes the assembly of a transcription activator complex containing SRC1 (steroid receptor coactivator 1), the histone acetyltransferase GCN5 (general control nonderepressed 5), p54, and polypyrimidine-tract binding protein-associated splicing factor (PSF). PKA also activates SK1, which converts SPH to sphingosine-1-phosphate (S1P). S1P activates the cleavage and nuclear import of sterol regulatory element binding protein 1c (SREBP1c) via a Ca2+-dependent pathway. Constitutive CYP17 expression is mediated by a complex containing specificity protein (Sp) 1, Sp3, and nuclear factor 1C (NF1C). Basal transcription is also mediated by GATA-6, which binds to Sp1. In response to cAMP GATA-6 synergizes with SF-1 to activate CYP17 transcription.
